N-acetylglucosamine degradation

Organism: Mus musculus
Source: MouseCyc (gene list; steps from MetaCyc)

Identifier: GLUAMCAT-PWY
Synonyms: glucosamine degradation; N-acetyl-glucosamine degradation
Pathway class: N-acetylglucosamine degradation
Part of: superpathway of N-acetylglucosamine, N-acetylmannosamine and N-acetylneuraminate degradation; superpathway of N-acetylneuraminate degradation; N-acetylglucosamine degradation II
Linked pathways: N-acetyl-D-glucosamine 6-phosphate -> N-acetylneuraminate and N-acetylmannosamine degradation I -> peptidoglycan recycling I -> chitobiose degradation; β-D-fructofuranose 6-phosphate -> glycolysis I (from glucose 6-phosphate)
Expected taxonomic range: Metazoa; Fungi; Bacteria
References: PMID 15838023

Summary (from the reference record of this pathway):
N-acetylglucosamine, which is relatively abundant in nature, being a constituent of chitosan, chitin, the cell walls of fungi as well as the cell walls, capsular polysaccharides, and outer membranes of bacteria, is an excellent total source of carbon, energy and nitrogen for Escherichia coli. Because it enters the cell via a specific phosphotransferase system (PTS), the first intracellular species is N-acetyl-D-glucosamine-6-phosphate. Following the sequential removal of its acetyl and amino groups, it enters glycolysis as D-fructose-6-phosphate and hence flows through the pathways of central metabolism to satisfy the cell's need for precursor metabolites, reducing power, and metabolic energy.

Growth on glucosamine is slower than growth on N-acetylglucosamine. The limiting factor appears to be the level of expression of glucosamine-6-phosphate deaminase [PMID 15838023].

Review: Mayer, C. and W. Boos, Hexose/Pentose and Hexitol/Pentitol Metabolism. EcoSal Module 3.4.1 [ECOSAL]

Steps:
1. N-acetyl-D-glucosamine 6-phosphate + H2O => D-glucosamine 6-phosphate + acetate (EC 3.5.1.25; NAG6PDEACET-RXN)
2. D-glucosamine 6-phosphate + H2O <=> β-D-fructofuranose 6-phosphate + ammonium (EC 3.5.99.6; GLUCOSAMINE-6-P-DEAMIN-RXN)

Genes (3): Gnpda2, Gnpda1, Amdhd2
